GDP-D-mannose + Tetraacylated phosphatidyl-myo-inositol dimannoside <=> GDP + Tetraacylated phosphatidyl-myo-inositol trimannoside
KEGG reaction R11995

Equation
GDP-D-mannose + Tetraacylated phosphatidyl-myo-inositol dimannoside <=> GDP + Tetraacylated phosphatidyl-myo-inositol trimannoside

Pathways
  Lipoarabinomannan (LAM) biosynthesis (map00571)

Enzymes
  (EC 2.4.1.-)

Orthologs
  alpha-1,6-mannosyltransferase (pimC, K14335)
